Gluconeogenesis in Staphylococcus aureus (strain bovine RF122 / ET3-1)

Class: Carbohydrate biosynthesis

Member: Fructose-1,6-bisphosphatase class 3, gene fbp (SAB2390), UniProt Q2YW94, EC 3.1.3.11
  beta-D-fructose 1,6-bisphosphate + H2O = beta-D-fructose 6-phosphate + phosphate [RHEA:11064]
  Cofactors: Mn(2+)
  Evidence for the pathway: by sequence model
Member: Phosphoenolpyruvate carboxykinase (ATP), gene pckA (SAB1646), UniProt Q2YTK0, EC 4.1.1.49
  oxaloacetate + ATP = phosphoenolpyruvate + ADP + CO2 [RHEA:18617]
  Cofactors: Mn(2+)
  Location: Cytoplasm
  Function: Involved in the gluconeogenesis. Catalyzes the conversion of oxaloacetate (OAA) to phosphoenolpyruvate (PEP) through direct phosphoryl transfer between the nucleoside triphosphate and OAA.
  Evidence for the pathway: by sequence model
Member: Glucose-6-phosphate isomerase, gene pgi (SAB0830), UniProt Q2YWS3, EC 5.3.1.9
  alpha-D-glucose 6-phosphate = beta-D-fructose 6-phosphate [RHEA:11816]
  Location: Cytoplasm
  Function: Catalyzes the reversible isomerization of glucose-6-phosphate to fructose-6-phosphate.
  Evidence for the pathway: by sequence model
Member: Triosephosphate isomerase, gene tpiA (SAB0730), UniProt Q2YSF0, EC 5.3.1.1
  D-glyceraldehyde 3-phosphate = dihydroxyacetone phosphate [RHEA:18585]
  Location: Cytoplasm
  Function: Involved in the gluconeogenesis. Catalyzes stereospecifically the conversion of dihydroxyacetone phosphate (DHAP) to D-glyceraldehyde-3-phosphate (G3P).
  Evidence for the pathway: by sequence model
